Col6a1 mouse PMID:19114551
Organism: Mus musculus
Type: Gene Ontology causal activity model

Activities:
1. activity of Col6a1 [mutant phenotype: PMID 19114551]
   occurs in: adipose tissue [PMID 19114551]
   is causally upstream of or within energy homeostasis [mutant phenotype: PMID 19114551]
2. activity of Col6a1 [mutant phenotype: PMID 19114551]
   occurs in: adipose tissue [PMID 19114551]
   is causally upstream of or within gene expression [mutant phenotype: PMID 19114551]
3. activity of Col6a1 [mutant phenotype: PMID 19114551]
   occurs in: adipose tissue [PMID 19114551]
   is causally upstream of or within inflammatory response [mutant phenotype: PMID 19114551]
4. activity of Col6a1 [mutant phenotype: PMID 19114551]
   occurs in: adipose tissue [PMID 19114551]
   is causally upstream of or within regulation of cell size [mutant phenotype: PMID 19114551]
5. activity of Col6a1 [mutant phenotype: PMID 19114551]
   is causally upstream of or within fat cell proliferation [mutant phenotype: PMID 19114551]
6. activity of Col6a1 [mutant phenotype: PMID 19114551]
   is causally upstream of or within extracellular matrix assembly [mutant phenotype: PMID 19114551]
7. activity of Col6a1 [mutant phenotype: PMID 19114551]
   is causally upstream of or within adipose tissue development [mutant phenotype: PMID 19114551]
8. activity of Col6a1 [mutant phenotype: PMID 19114551]
   is causally upstream of or within caveola assembly [mutant phenotype: PMID 19114551]
9. activity of Col6a1 [mutant phenotype: PMID 19114551]
   is causally upstream of or within insulin receptor signaling pathway [mutant phenotype: PMID 19114551]
10. activity of Col6a1 [mutant phenotype: PMID 19114551]
   is causally upstream of or within protein phosphorylation [mutant phenotype: PMID 19114551]
11. activity of Col6a1 [mutant phenotype: PMID 19114551]
   is causally upstream of or within response to lipopolysaccharide [mutant phenotype: PMID 19114551]
12. activity of Col6a1 [mutant phenotype: PMID 19114551]
   is causally upstream of or within reduction of food intake in response to dietary excess [mutant phenotype: PMID 19114551]
13. activity of Col6a1 [mutant phenotype: PMID 19114551]
   is causally upstream of or within multicellular organismal locomotion [mutant phenotype: PMID 19114551]
14. activity of Col6a1 [mutant phenotype: PMID 19114551]
   is causally upstream of or within respiratory system process [mutant phenotype: PMID 19114551]

Gene products: Col6a1